Lesiczka2024 - Genome-scale Metabolic Model Midichloria mitochondrii (BioModels MODEL2404170001): Porphyrin and chlorophyll metabolism
Organism: Candidatus Midichloria mitochondrii
10 reactions and 8 genes.
The model assigns no subsystems; reactions are grouped by the KEGG pathway of their KEGG reaction, so a group may be only a fragment of its pathway.

1. Ferrochelatase (FCLT), EC 4.99.1.1
   Fe2+ + Protoporphyrin → 2 H+ + Protoheme  (cytosol)
   Genes: Ir9_Mm_00403

2. Coproporphyrinogen oxidase (O2 required) (CPPPGO), EC 1.3.3.3
   Coproporphyrinogen III + 2 H+ + O2 → 2 CO2 + 2 H2O + Protoporphyrinogen IX  (cytosol)
   Genes: Ir9_Mm_01092

3. Oxygen Independent coproporphyrinogen-III oxidase (CPPPGO2), EC 1.3.98.3, 1.3.99.22
   2 S-Adenosyl-L-methionine + Coproporphyrinogen III → 2 CO2 + 2 5'-Deoxyadenosine + 2 L-Methionine + Protoporphyrinogen IX  (cytosol)
   Genes: Ir9_Mm_01072

4. Glutamate-1-semialdehyde aminotransferase (G1SAT), EC 5.4.3.8
   L-Glutamate 1-semialdehyde ⇌ 5-Amino-4-oxopentanoate  (cytosol)

5. Porphobilinogen synthase (PPBNGS), EC 4.2.1.24
   2 5-Amino-4-oxopentanoate → 2 H2O + H+ + Porphobilinogen  (cytosol)
   Genes: Ir9_Mm_00110

6. Hydroxymethylbilane synthase (HMBS), EC 2.5.1.61, 4.3.1.8
   H2O + 4 Porphobilinogen → Hydroxymethylbilane + 4 Ammonium  (cytosol)
   Genes: Ir9_Mm_00530

7. Uroporphyrinogen-III synthase (UPP3S), EC 4.2.1.75
   Hydroxymethylbilane → H2O + Uroporphyrinogen III  (cytosol)

8. Uroporphyrinogen decarboxylase (uroporphyrinogen III) (UPPDC1), EC 4.1.1.37
   4 H+ + Uroporphyrinogen III → 4 CO2 + Coproporphyrinogen III  (cytosol)
   Genes: Ir9_Mm_01135

9. Glutamyl-tRNA reductase (GLUTRR), EC 1.2.1.70
   L-Glutamyl-tRNA(Glu) + H+ + NADPH → L-Glutamate 1-semialdehyde + NADP+ + TRNA (Glu)  (cytosol)

10. Glutamyl-tRNA synthetase (GLUTRS), EC 6.1.1.17, 6.1.1.24
   ATP + L-Glutamate + TRNA (Glu) → AMP + L-Glutamyl-tRNA(Glu) + Diphosphate  (cytosol)
   Genes: Ir9_Mm_00503 or Ir9_Mm_01201

Genes: Ir9_Mm_01092, Ir9_Mm_01072, Ir9_Mm_00403, Ir9_Mm_00503, Ir9_Mm_01201, Ir9_Mm_00530, Ir9_Mm_00110, Ir9_Mm_01135